MNXR204928: reaction in the MetaNetX namespace

Reaction: 7,8-dihydrofolate (MNXM281) + 4 L-glutamate (MNXM741173) = pentaglutamyl folate (MNXM73177) + 4 H2O (WATER)
Not balanced or not checked.

The same reaction in each source database:
- VMH GGH_5DHFe: 4 Water + pentaglutamyl folate (DHF) => 4 L-glutamate + 7,8-Dihydrofolate
- VMH GGH_5DHFl: 4 Water + pentaglutamyl folate (DHF) => 7,8-Dihydrofolate + 4 L-glutamate
